ModelSEED biochemistry: EC 1.1.1 (part 15 of 21)

2397 reactions.

rxn15326 | Carnitine:NAD+ 3-oxidoreductase | NAD + Carnitine <=> NADH + H+ + 3-Dehydrocarnitine | EC 1.1.1.108; dG'0 4.0 +/- 1.4 kcal/mol (openTECR); KEGG R02395; MetaCyc CARNITINE-3-DEHYDROGENASE-RXN; Rhea 25330, 25331, 25332, 25333; also called carnitine 3-dehydrogenase; obsolete duplicate of rxn01725
rxn42758 | unnamed reaction | NADH + H+ => NAD + Carnitine | EC 1.1.1.108; MetaCyc CARNITINE-3-DEHYDROGENASE-RXN; not balanced as written (MI:C:-7/H:-13/N:-1/O:-3)
rxn01447 | Indolelactate:NAD+ oxidoreductase | NAD + Indolelactate <=> NADH + H+ + Indolepyruvate | EC 1.1.1.110; dG'0 -4.0 +/- 0.0 kcal/mol (openTECR); KEGG R01971; MetaCyc INDOLELACTATE-DEHYDROGENASE-RXN; Rhea 20133, 20134, 20135, 20136; also called (indol-3-yl)lactate:NAD+ oxidoreductase; indolelactate dehydrogenase
rxn02393 | (R)-3-(4-hydroxyphenyl)lactate:NAD+ 2-oxidoreductase | NADH + H+ + p-hydroxyphenylpyruvate => NAD + (R)-3-(4-Hydroxyphenyl)lactate | EC 1.1.1.110, 1.1.1.222; KEGG R03337; MetaCyc 1.1.1.222-RXN, HYDROXYPHENYLPYRUVATE-REDUCTASE-RXN; Rhea 10780, 10781, 10782, 10783; also called (R)-3-(4-hydroxyphenyl)lactate:NAD(P)+ 2-oxidoreductase; (R)-4-hydroxyphenyllactate dehydrogenase; (R)-aromatic lactate dehydrogenase; D-hydrogenase, D-aryllactate
rxn02923 | (S)-3-(Imidazol-5-yl)lactate:NAD+ oxidoreductase | NAD + (S)-3-(Imidazol-5-yl)lactate <=> NADH + 2 H+ + Imidazole pyruvate | EC 1.1.1.111; KEGG R04185; Rhea 12036, 12037, 12038, 12039; not balanced as written (MI:-:-1/H:1|CI:1)
rxn02924 | (S)-3-(Imidazol-5-yl)lactate:NADP+ oxidoreductase | NADP + (S)-3-(Imidazol-5-yl)lactate <=> NADPH + 2 H+ + Imidazole pyruvate | EC 1.1.1.111; KEGG R04186; Rhea 12040, 12041, 12042, 12043; not balanced as written (MI:-:-1/H:1|CI:1)
rxn03330 | R04876 | NADH + 2 H+ + Imidazole pyruvate <=> NAD + Imidazole lactate | EC 1.1.1.111; KEGG R04876; MetaCyc IMILACTDEHYDROG-RXN, RXN-7572; also called (S)-3-(imidazol-5-yl)lactate:NAD(P)+ oxidoreductase; 3-(imidazol-5-yl)lactate dehydrogenase; imidazol-5-yl lactate dehydrogenase; not balanced as written (MI:-:1/H:-1|CI:-1)
rxn19925 | imidazol-5-yl lactate dehydrogenase | Imidazole lactate + NAD-P-OR-NOP <=> 2 H+ + Imidazole pyruvate + NADH-P-OR-NOP | EC 1.1.1.111; MetaCyc IMILACTDEHYDROG-RXN; also called (S)-3-(imidazol-5-yl)lactate:NAD(P)+ oxidoreductase; 3-(imidazol-5-yl)lactate dehydrogenase; not balanced as written (MI:-:-1/H:1|CI:1)
rxn19927 | imidazol-5-yl lactate dehydrogenase | Imidazole lactate + NAD-P-OR-NOP <=> 2 H+ + Imidazole pyruvate + NADH-P-OR-NOP | EC 1.1.1.111; MetaCyc IMILACTDEHYDROG-RXN; also called (S)-3-(imidazol-5-yl)lactate:NAD(P)+ oxidoreductase; 3-(imidazol-5-yl)lactate dehydrogenase; not balanced as written (MI:-:-1/H:1|CI:1); obsolete duplicate of rxn19925
rxn36748 | imidazol-5-yl lactate dehydrogenase | NADP + Imidazole lactate <=> NADPH + 2 H+ + Imidazole pyruvate | EC 1.1.1.111; MetaCyc IMILACTDEHYDROG-RXN; also called (S)-3-(imidazol-5-yl)lactate:NAD(P)+ oxidoreductase; 3-(imidazol-5-yl)lactate dehydrogenase; not balanced as written (MI:-:-1/H:1|CI:1)
rxn36749 | imidazol-5-yl lactate dehydrogenase | NADP + Imidazole lactate <=> NADPH + 2 H+ + Imidazole pyruvate | EC 1.1.1.111; MetaCyc IMILACTDEHYDROG-RXN; also called (S)-3-(imidazol-5-yl)lactate:NAD(P)+ oxidoreductase; 3-(imidazol-5-yl)lactate dehydrogenase; not balanced as written (MI:-:-1/H:1|CI:1); obsolete duplicate of rxn36748
rxn36750 | imidazol-5-yl lactate dehydrogenase | NAD + Imidazole lactate <=> NADH + 2 H+ + Imidazole pyruvate | EC 1.1.1.111; KEGG R04876; MetaCyc IMILACTDEHYDROG-RXN, RXN-7572; also called (S)-3-(imidazol-5-yl)lactate:NAD(P)+ oxidoreductase; 3-(imidazol-5-yl)lactate dehydrogenase; not balanced as written (MI:-:-1/H:1|CI:1); obsolete duplicate of rxn03330
rxn02558 | Indan-1-ol:NAD+ 1-oxidoreductase | NAD + Indan-1-ol <=> NADH + H+ + Indanone | EC 1.1.1.112; dG'0 2.2 +/- 0.4 kcal/mol (eQuilibrator); KEGG R03582; MetaCyc INDANOL-DEHYDROGENASE-RXN; also called indan-1-ol:NAD(P)+ 1-oxidoreductase; indanol dehydrogenase
rxn02559 | Indan-1-ol:NADP+ 1-oxidoreductase | NADP + Indan-1-ol <=> NADPH + H+ + Indanone | EC 1.1.1.112; dG'0 2.2 +/- 0.4 kcal/mol (eQuilibrator); KEGG R03583; MetaCyc INDANOL-DEHYDROGENASE-RXN; also called indan-1-ol:NAD(P)+ 1-oxidoreductase; indanol dehydrogenase
rxn19931 | indan-1-ol:NAD(P)+ 1-oxidoreductase | Indan-1-ol + NAD-P-OR-NOP <=> H+ + Indanone + NADH-P-OR-NOP | EC 1.1.1.112; MetaCyc INDANOL-DEHYDROGENASE-RXN; also called indanol dehydrogenase
rxn02560 | L-Xylose:NADP+ 1-oxidoreductase | NADP + L-Xylose <=> NADPH + H+ + L-Xylono-1,4-lactone | EC 1.1.1.113; dG'0 -2.2 +/- 0.5 kcal/mol (eQuilibrator); KEGG R03586
rxn20018 | L-xylose 1-dehydrogenase | NADP + C11476 <=> NADPH + H+ + L-Xylono-1,4-lactone | EC 1.1.1.113; dG'0 -2.7 +/- 0.5 kcal/mol (eQuilibrator); MetaCyc L-XYLOSE-1-DEHYDROGENASE-RXN; Rhea 15789, 15790, 15791, 15792; also called L-xylose dehydrogenase; L-xylose:NADP+ 1-oxidoreductase; NADPH-xylose reductase
rxn46421 | unnamed reaction | NADP + L-xylopyranose <=> NADPH + H+ + L-Xylono-1,4-lactone | EC 1.1.1.113; dG'0 -0.8 +/- 0.5 kcal/mol (eQuilibrator); MetaCyc L-XYLOSE-1-DEHYDROGENASE-RXN
rxn02553 | D-Apiitol:NAD+ 1-oxidoreductase | NADH + 3 H+ + D-Apiose => H2O + NAD + D-Apiitol | EC 1.1.1.114; not balanced as written (MI:O:-1|CI:2)
rxn11570 | D-Apiitol:NAD+ 1-oxidoreductase | NAD + D-Apiitol <=> NADH + H+ + D-Apiose | EC 1.1.1.114; dG'0 6.9 +/- 0.3 kcal/mol (eQuilibrator); KEGG R03577; Rhea 15301, 15302, 15303, 15304
rxn19171 | D-apiitol reductase | NAD + D-Apiitol <=> NADH + H+ + D-APIOSE | EC 1.1.1.114; dG'0 6.9 +/- 0.3 kcal/mol (eQuilibrator); MetaCyc APIOSE-1-REDUCTASE-RXN; also called D-apiitol:NAD+ 1-oxidoreductase; D-apiose reductase; apiose 1-reductase
rxn05928 | D-Ribose:NADP+ 1-oxidoreductase | H2O + NADP + D-Ribose => NADPH + 2 H+ + D-Ribonate | EC 1.1.1.115; dG'0 -10.5 +/- 0.6 kcal/mol (eQuilibrator); KEGG R01079; Rhea 11676, 11677, 11678, 11679
rxn15117 | D-Ribose:NADP+ 1-oxidoreductase | H2O + NADP + beta-D-Ribofuranose => NADPH + 2 H+ + D-Ribonate | EC 1.1.1.115; dG'0 -8.1 +/- 0.5 kcal/mol (eQuilibrator); KEGG R01079; MetaCyc RIBOSE-1-DEHYDROGENASE-NADP+-RXN; also called D-ribose dehydrogenase (NADP+); NADP-pentose-dehydrogenase; ribose 1-dehydrogenase (NADP); ribose 1-dehydrogenase (NADP+)
rxn20784 | D-ribose dehydrogenase (NADP+) | H2O + NADP + RIBOSE => NADPH + 2 H+ + D-Ribonate | EC 1.1.1.115; dG'0 -8.6 +/- 0.4 kcal/mol (eQuilibrator); MetaCyc RIBOSE-1-DEHYDROGENASE-NADP+-RXN; also called D-ribose:NADP+ 1-oxidoreductase; NADP-pentose-dehydrogenase; ribose 1-dehydrogenase (NADP); ribose 1-dehydrogenase (NADP+)
rxn40720 | unnamed reaction | H2O + NADP + Ribose <=> NADPH + 2 H+ + D-Ribonate | EC 1.1.1.115; dG'0 -6.7 +/- 0.5 kcal/mol (eQuilibrator); MetaCyc RIBOSE-1-DEHYDROGENASE-NADP+-RXN
rxn01149 | D-Arabinose:NAD+ 1-oxidoreductase | NAD + D-Arabinose <=> NADH + H+ + D-Arabinono-1,4-lactone | EC 1.1.1.116, 1.1.1.117; dG'0 -3.9 +/- 0.7 kcal/mol (eQuilibrator); KEGG R01574; BiGG ARA1_1, ARAB1D1; Rhea 20457, 20458, 20459, 20460; also called D-arabinose 1-dehydrogenase (NAD); D-arabinose dehydrogenase [NAD(P)+] heavy chain
rxn19367 | D-arabinose:NAD+ 1-oxidoreductase | NAD + D-ARABINOSE <=> NADH + H+ + D-Arabinono-1,4-lactone | EC 1.1.1.116; dG'0 -2.6 +/- 0.5 kcal/mol (eQuilibrator); MetaCyc D-ARABINOSE-1-DEHYDROGENASE-RXN; also called D-arabinose 1-dehydrogenase; NAD-pentose-dehydrogenase; arabinose(fucose)dehydrogenase
rxn40775 | unnamed reaction | NAD + D-arabinofuranose <=> NADH + H+ + D-Arabinono-1,4-lactone | EC 1.1.1.116; dG'0 -2.2 +/- 0.5 kcal/mol (eQuilibrator); MetaCyc D-ARABINOSE-1-DEHYDROGENASE-RXN
rxn01150 | D-Arabinose:NADP+ 1-oxidoreductase | NADP + D-Arabinose <=> NADPH + H+ + D-Arabinono-1,4-lactone | EC 1.1.1.117; dG'0 -3.9 +/- 0.7 kcal/mol (eQuilibrator); KEGG R01575; BiGG ARA1_2, ARAB1D2; Rhea 21892, 21893, 21894, 21895; also called D-arabinose 1-dehydrogenase (NADP); D-arabinose dehydrogenase [NAD(P)+] heavy chain
rxn16854 | D-arabinose 1-dehydrogenase [NAD(P)] | D-ARABINOSE + NAD-P-OR-NOP <=> H+ + D-Arabinono-1,4-lactone + NADH-P-OR-NOP | EC 1.1.1.117; MetaCyc 1.1.1.117-RXN; also called D-arabinose 1-dehydrogenase [NAD(P)+]; D-arabinose:NAD(P)+ 1-oxidoreductase
rxn25140 | RXN-8776.c | NADP + D-ARABINOSE <=> NADPH + H+ + D-Arabinono-1,4-lactone | EC 1.1.1.117; dG'0 -2.7 +/- 0.5 kcal/mol (eQuilibrator); MetaCyc RXN-8776
rxn35583 | D-arabinose 1-dehydrogenase [NAD(P)] | NADP + beta-D-arabinofuranose <=> NADPH + H+ + D-Arabinono-1,4-lactone | EC 1.1.1.117; dG'0 -2.2 +/- 0.5 kcal/mol (eQuilibrator); MetaCyc 1.1.1.117-RXN; also called D-arabinose 1-dehydrogenase [NAD(P)+]; D-arabinose:NAD(P)+ 1-oxidoreductase
rxn35584 | D-arabinose 1-dehydrogenase [NAD(P)] | NAD + beta-D-arabinofuranose <=> NADH + H+ + D-Arabinono-1,4-lactone | EC 1.1.1.117; dG'0 -2.2 +/- 0.5 kcal/mol (eQuilibrator); MetaCyc 1.1.1.117-RXN; also called D-arabinose 1-dehydrogenase [NAD(P)+]; D-arabinose:NAD(P)+ 1-oxidoreductase
rxn35585 | D-arabinose 1-dehydrogenase [NAD(P)] | NADP + alpha-D-arabinofuranose <=> NADPH + H+ + D-Arabinono-1,4-lactone | EC 1.1.1.117; dG'0 -2.2 +/- 0.5 kcal/mol (eQuilibrator); MetaCyc 1.1.1.117-RXN; also called D-arabinose 1-dehydrogenase [NAD(P)+]; D-arabinose:NAD(P)+ 1-oxidoreductase
rxn35586 | D-arabinose 1-dehydrogenase [NAD(P)] | NAD + alpha-D-arabinofuranose <=> NADH + H+ + D-Arabinono-1,4-lactone | EC 1.1.1.117; dG'0 -2.2 +/- 0.5 kcal/mol (eQuilibrator); MetaCyc 1.1.1.117-RXN; also called D-arabinose 1-dehydrogenase [NAD(P)+]; D-arabinose:NAD(P)+ 1-oxidoreductase
rxn35587 | D-arabinose 1-dehydrogenase [NAD(P)] | NADP + alpha-D-arabinopyranose <=> NADPH + H+ + D-Arabinono-1,4-lactone | EC 1.1.1.117; dG'0 -0.8 +/- 0.5 kcal/mol (eQuilibrator); MetaCyc 1.1.1.117-RXN; also called D-arabinose 1-dehydrogenase [NAD(P)+]; D-arabinose:NAD(P)+ 1-oxidoreductase
rxn35588 | D-arabinose 1-dehydrogenase [NAD(P)] | NAD + alpha-D-arabinopyranose <=> NADH + H+ + D-Arabinono-1,4-lactone | EC 1.1.1.117; dG'0 -0.8 +/- 0.5 kcal/mol (eQuilibrator); MetaCyc 1.1.1.117-RXN; also called D-arabinose 1-dehydrogenase [NAD(P)+]; D-arabinose:NAD(P)+ 1-oxidoreductase
rxn35589 | D-arabinose 1-dehydrogenase [NAD(P)] | NADP + beta-D-arabinopyranose <=> NADPH + H+ + D-Arabinono-1,4-lactone | EC 1.1.1.117; dG'0 -0.8 +/- 0.5 kcal/mol (eQuilibrator); MetaCyc 1.1.1.117-RXN; also called D-arabinose 1-dehydrogenase [NAD(P)+]; D-arabinose:NAD(P)+ 1-oxidoreductase
rxn35590 | D-arabinose 1-dehydrogenase [NAD(P)] | NAD + beta-D-arabinopyranose <=> NADH + H+ + D-Arabinono-1,4-lactone | EC 1.1.1.117; dG'0 -0.8 +/- 0.5 kcal/mol (eQuilibrator); MetaCyc 1.1.1.117-RXN; also called D-arabinose 1-dehydrogenase [NAD(P)+]; D-arabinose:NAD(P)+ 1-oxidoreductase
rxn44521 | unnamed reaction | NAD-P-OR-NOP + D-arabinofuranose <=> H+ + D-Arabinono-1,4-lactone + NADH-P-OR-NOP | EC 1.1.1.117; MetaCyc 1.1.1.117-RXN
rxn00217 | D-Glucose:NAD+ 1-oxidoreductase | NAD + D-Glucose <=> NADH + H+ + Gluconolactone | EC 1.1.1.118, 1.1.1.121; dG'0 -1.1 +/- 0.7 kcal/mol (openTECR); KEGG R00300; MetaCyc GLUCOSE-1-DEHYDROGENASE-NAD+-RXN; BiGG G1Dx; Rhea 14293, 14294, 14295, 14296
rxn01108 | beta-D-Glucose:NAD+ 1-oxoreductase | NAD + beta-D-Glucose <=> NADH + H+ + Gluconolactone | EC 1.1.1.118, 1.1.1.47; dG'0 -1.1 +/- 0.7 kcal/mol (openTECR); KEGG R01520; MetaCyc GLUCOSE-1-DEHYDROGENASE-NAD+-RXN, GLUCOSE-1-DEHYDROGENASE-RXN; also called D-aldohexose dehydrogenase; D-glucose:NAD oxidoreductase; D-glucose:NAD+ 1-oxidoreductase; glucose 1-dehydrogenase (NAD)
rxn15024 | D-Glucose:NAD+ 1-oxidoreductase | NAD + alpha-D-Glucose <=> NADH + H+ + Gluconolactone | EC 1.1.1.118; dG'0 -1.1 +/- 0.7 kcal/mol (openTECR); KEGG R00300
rxn00218 | D-Glucose:NADP+ 1-oxidoreductase | NADP + D-Glucose <=> NADPH + H+ + D-Glucono-1,4-lactone | EC 1.1.1.119; dG'0 -0.4 +/- 0.6 kcal/mol (eQuilibrator); KEGG R00301
rxn01109 | beta-D-Glucose:NADP+ 1-oxoreductase | NADP + beta-D-Glucose <=> NADPH + H+ + Gluconolactone | EC 1.1.1.119, 1.1.1.47; dG'0 -0.4 +/- 0.7 kcal/mol (openTECR); KEGG R01521; MetaCyc GLUCOSE-1-DEHYDROGENASE-NADP+-RXN, GLUCOSE-1-DEHYDROGENASE-RXN; also called D-glucose:NADP+ 1-oxidoreductase; NADP-dependent glucose dehydrogenase; NADP-linked aldohexose dehydrogenase; glucose 1-dehydrogenase (NADP)
rxn04945 | D-glucose:NADP+ 1-oxidoreductase | NADP + D-Glucose <=> NADPH + H+ + Gluconolactone | EC 1.1.1.119, 1.1.1.360; dG'0 -0.4 +/- 0.7 kcal/mol (openTECR); KEGG R07147; MetaCyc GLUCOSE-1-DEHYDROGENASE-NADP+-RXN; Rhea 14405, 14406, 14407, 14408
rxn15025 | D-Glucose:NADP+ 1-oxidoreductase | NADP + beta-D-Glucose <=> NADPH + H+ + D-Glucono-1,4-lactone | EC 1.1.1.119; dG'0 -0.6 +/- 0.5 kcal/mol (eQuilibrator); KEGG R00301
rxn15026 | D-Glucose:NADP+ 1-oxidoreductase | NADP + alpha-D-Glucose <=> NADPH + H+ + D-Glucono-1,4-lactone | EC 1.1.1.119; dG'0 -0.6 +/- 0.5 kcal/mol (eQuilibrator); KEGG R00301
rxn15662 | D-glucose:NADP+ 1-oxidoreductase | NADP + alpha-D-Glucose <=> NADPH + H+ + Gluconolactone | EC 1.1.1.119; dG'0 -0.4 +/- 0.7 kcal/mol (openTECR); KEGG R07147
rxn00812 | D-Galactose:NADP+ 1-oxidoreductase | NADP + Galactose <=> NADPH + H+ + D-Galactono-1,5-lactone | EC 1.1.1.120, 1.1.1.359, 1.1.1.360, 1.1.1.48; dG'0 -0.4 +/- 0.7 kcal/mol (openTECR); KEGG R01096; MetaCyc GALACTOSE-1-DEHYDROGENASE-NADP+-RXN; Rhea 18625, 18626, 18627, 18628
rxn00813 | D-Galactose:NADP+ 1-oxidoreductase | NADP + Galactose <=> NADPH + H+ + D-Galactono-1,4-lactone | EC 1.1.1.120, 1.1.1.48; dG'0 -2.6 +/- 0.4 kcal/mol (eQuilibrator); KEGG R01097
rxn07185 | D-galactose:NADP+ 1-oxidoreductase | NADP + Galactose <=> NADPH + H+ + D-Galactonolactone | EC 1.1.1.120; KEGG R07132; not balanced as written (CPDFORMERROR)
rxn15128 | D-Galactose:NADP+ 1-oxidoreductase | NADP + beta D-Galactose <=> NADPH + H+ + D-Galactono-1,5-lactone | EC 1.1.1.120; dG'0 -0.4 +/- 0.7 kcal/mol (openTECR); KEGG R01096
rxn15129 | D-Galactose:NADP+ 1-oxidoreductase | NADP + alpha-D-Galactose <=> NADPH + H+ + D-Galactono-1,5-lactone | EC 1.1.1.120; dG'0 -0.4 +/- 0.7 kcal/mol (openTECR); KEGG R01096
rxn15130 | D-Galactose:NADP+ 1-oxidoreductase | NADP + beta D-Galactose <=> NADPH + H+ + D-Galactono-1,4-lactone | EC 1.1.1.120; dG'0 -1.1 +/- 0.6 kcal/mol (eQuilibrator); KEGG R01097; MetaCyc GALACTOSE-1-DEHYDROGENASE-NADP+-RXN; also called D-galactose dehydrogenase (NADP+); galactose 1-dehydrogenase (NADP); galactose 1-dehydrogenase (NADP+)
rxn15131 | D-Galactose:NADP+ 1-oxidoreductase | NADP + alpha-D-Galactose <=> NADPH + H+ + D-Galactono-1,4-lactone | EC 1.1.1.120; KEGG R01097
rxn15654 | D-galactose:NADP+ 1-oxidoreductase | NADP + beta D-Galactose <=> NADPH + H+ + D-Galactonolactone | EC 1.1.1.120; KEGG R07132; not balanced as written (CPDFORMERROR)
rxn15655 | D-galactose:NADP+ 1-oxidoreductase | NADP + alpha-D-Galactose <=> NADPH + H+ + D-Galactonolactone | EC 1.1.1.120; KEGG R07132; not balanced as written (CPDFORMERROR)
rxn01041 | D-xylose:NAD+ 1-oxidoreductase | NAD + Xylose <=> NADH + H+ + D-Xylonolactone | EC 1.1.1.121, 1.1.1.175; KEGG R01429; MetaCyc D-XYLOSE-1-DEHYDROGENASE-RXN; Rhea 13861, 13862, 13863, 13864
rxn06263 | D-Aldose:NAD+ 1-oxidoreductase | NAD + D-Aldose <=> NADH + H+ + Gluconolactone | EC 1.1.1.121; dG'0 -1.1 +/- 0.7 kcal/mol (openTECR); KEGG R02847
rxn12185 | D-Galactose:NAD+ 1-oxidoreductase | NAD + Galactose <=> NADH + H+ + D-Galactono-1,5-lactone | EC 1.1.1.121, 1.1.1.48; dG'0 -1.1 +/- 0.7 kcal/mol (openTECR); KEGG R08544; Rhea 42392, 42393, 42394, 42395
rxn15185 | D-xylose:NAD+ 1-oxidoreductase | NAD + alpha-D-Xylose <=> NADH + H+ + D-Xylonolactone | EC 1.1.1.121, 1.1.1.175; dG'0 -2.2 +/- 0.5 kcal/mol (eQuilibrator); KEGG R01429; MetaCyc D-XYLOSE-1-DEHYDROGENASE-RXN; also called (NAD)-linked D-xylose dehydrogenase; D-xylose 1-dehydrogenase; D-xylose dehydrogenase; NAD-D-xylose dehydrogenase
rxn15186 | D-xylose:NAD+ 1-oxidoreductase | NAD + beta-D-Xylose <=> NADH + H+ + D-Xylonolactone | EC 1.1.1.121; dG'0 -2.2 +/- 0.5 kcal/mol (eQuilibrator); KEGG R01429
rxn15742 | D-Galactose:NAD+ 1-oxidoreductase | NAD + beta D-Galactose <=> NADH + H+ + D-Galactono-1,5-lactone | EC 1.1.1.121; dG'0 -1.1 +/- 0.7 kcal/mol (openTECR); KEGG R08544
rxn15743 | D-Galactose:NAD+ 1-oxidoreductase | NAD + alpha-D-Galactose <=> NADH + H+ + D-Galactono-1,5-lactone | EC 1.1.1.121; dG'0 -1.1 +/- 0.7 kcal/mol (openTECR); KEGG R08544
rxn19125 | aldose 1-dehydrogenase | NAD + D-Aldoses <=> NADH + H+ + D-Aldonolactones | EC 1.1.1.121; MetaCyc ALDOSE-1-DEHYDROGENASE-RXN; also called D-aldose:NAD+ 1-oxidoreductase; aldose dehydrogenase; dehydrogenase, D-aldohexose; not balanced as written (MI:C:5/H:11/O:5/R:-1)
rxn44335 | unnamed reaction | NAD + D-Hexose <=> NADH + H+ + D-Aldonolactones | EC 1.1.1.121; dG'0 -1.1 +/- 0.7 kcal/mol (openTECR); MetaCyc ALDOSE-1-DEHYDROGENASE-RXN
rxn01288 | D-threo-Aldose:NAD+ 1-oxidoreductase | NAD + L-Arabinose <=> NADH + H+ + L-Arabinono-1,5-lactone | EC 1.1.1.122; dG'0 -1.8 +/- 0.5 kcal/mol (eQuilibrator)
rxn04946 | D-threo-aldose:NAD+ 1-oxidoreductase | NAD + D-threo-Aldose <=> NADH + H+ + Gluconolactone | EC 1.1.1.122; KEGG R07148; not balanced as written (MI:C:1/H:3/O:1/R:-1)
rxn07490 | L-galactose:NAD+ 1-oxidoreductase | NAD + L-Galactose <=> NADH + H+ + L-Galactono-1,4-lactone | EC 1.1.1.122, 1.1.1.316; dG'0 -3.7 +/- 1.2 kcal/mol (openTECR); KEGG R07675; MetaCyc RXN-1884; Rhea 31559, 31560, 31561, 31562
rxn14044 | L-fucose:NAD+ 1-oxidoreductase | NAD + L-Fucose <=> NADH + H+ + L-Fucono-1,5-lactone | EC 1.1.1.122; dG'0 -2.3 +/- 0.6 kcal/mol (eQuilibrator); KEGG R08926
rxn19382 | D-threo-aldose 1-dehydrogenase | NAD + CPD-8548 <=> NADH + H+ + CPD-8549 | EC 1.1.1.122; MetaCyc D-THREO-ALDOSE-1-DEHYDROGENASE-RXN; also called (2S,3R)-aldose dehydrogenase; D-threo-aldose:NAD+ 1-oxidoreductase; L-fucose (D-arabinose) dehydrogenase; L-fucose dehydrogenase
rxn27776 | D-threo-aldose 1-dehydrogenase | NAD + CPD-8548 <=> NADH + H+ + CPD-8549 | EC 1.1.1.122; MetaCyc D-THREO-ALDOSE-1-DEHYDROGENASE-RXN; also called (2S,3R)-aldose dehydrogenase; D-threo-aldose:NAD+ 1-oxidoreductase; L-fucose (D-arabinose) dehydrogenase; L-fucose dehydrogenase; obsolete duplicate of rxn19382
rxn01239 | L-Sorbose:NADP+ 5-oxidoreductase | NADP + L-Sorbose <=> NADPH + H+ + 5-Dehydro-D-fructose | EC 1.1.1.123; dG'0 5.2 +/- 1.9 kcal/mol (dGPredictor); KEGG R01694; MetaCyc SORBOSE-5-DEHYDROGENASE-NADP+-RXN; also called 5-keto-D-fructose reductase; 5-ketofructose reductase; reduced nicotinamide adenine dinucleotide phosphate-linked reductase; sorbose (nicotinamide adenine dinucleotide phosphate) dehydrogenase
rxn41559 | unnamed reaction | NADP + keto-L-sorbose <=> NADPH + H+ + 5-Dehydro-D-fructose | EC 1.1.1.123; MetaCyc SORBOSE-5-DEHYDROGENASE-NADP+-RXN; Rhea 15001, 15002, 15003, 15004
rxn00630 | D-Mannitol:NADP+ 2-oxidoreductase | NADP + D-Mannitol <=> NADPH + H+ + D-Fructose | EC 1.1.1.124, 1.1.1.138, 1.1.99.11, 1.14.13.50, 2.5.1.18, 2.7.1.59, 3.2.1.14, 3.2.1.165, 4.1.3.3, 4.2.1.66, 5.1.3.8; dG'0 1.5 +/- 0.0 kcal/mol (openTECR); KEGG R00870, R00871, R01201, R01206, R01207, R01408; MetaCyc 3.2.1.165-RXN, ACNEULY-RXN, CYANIDE-HYDRATASE-RXN, FRUCTOSE-5-DEHYDROGENASE-NADP+-RXN, FRUCTOSE-5-DEHYDROGENASE-RXN, MANNITOL-2-DEHYDROGENASE-NADP+-RXN; BiGG ACGAMK, ACNML; Rhea 16765, 16766, 16767, 16768; also called 5-keto-D-fructose reductase (NADP+); 5-ketofructose reductase (NADP); ATP:N-acetyl-D-glucosamine 6-phosphotransferase; D-(-)fructose:(NADP+) 5-oxidoreductase
rxn00631 | D-Fructose:NADP+ 5-oxidoreductase | NADP + D-Fructose <=> NADPH + H+ + 5-Dehydro-D-fructose | EC 1.1.1.124, 1.14.13.50, 2.5.1.18, 2.7.1.59, 3.2.1.14, 3.2.1.165, 4.1.3.3, 4.2.1.66, 5.1.3.8; dG'0 5.0 +/- 0.5 kcal/mol (openTECR); KEGG R00871, R01201, R01206, R01207, R01408, R01410; MetaCyc 3.2.1.165-RXN, ACNEULY-RXN, CYANIDE-HYDRATASE-RXN, FRUCTOSE-5-DEHYDROGENASE-NADP+-RXN, N-ACETYLGLUCOSAMINE-KINASE-RXN, RXN-16006; BiGG ACGAMK, ACNML; Rhea 14069, 14070, 14071, 14072; also called 5-keto-D-fructose reductase (NADP+); 5-ketofructose reductase (NADP); ATP:N-acetyl-D-glucosamine 6-phosphotransferase; D-(-)fructose:(NADP+) 5-oxidoreductase
rxn00634 | D-Glucitol:NAD+ 2-oxidoreductase | NAD + Sorbitol <=> NADH + H+ + D-Fructose | EC 1.1.1.124, 1.1.1.138, 1.1.1.14, 1.1.1.15, 1.1.1.67, 1.1.99.11, 1.14.13.50, 2.5.1.18, 2.7.1.59, 3.2.1.14, 3.2.1.165, 4.1.3.3, 4.2.1.66, 5.1.3.8; dG'0 2.0 +/- 1.0 kcal/mol (openTECR); KEGG R00871, R00875, R01201, R01206, R01207, R01408; MetaCyc 3.2.1.165-RXN, ACNEULY-RXN, CYANIDE-HYDRATASE-RXN, FRUCTOSE-5-DEHYDROGENASE-NADP+-RXN, FRUCTOSE-5-DEHYDROGENASE-RXN, MANNITOL-2-DEHYDROGENASE-NADP+-RXN; BiGG ACGAMK, ACNML, SBTD_D, SBTD_D2, SBTD_Dr, SOR1; Rhea 33031, 33032, 33033, 33034; also called 5-keto-D-fructose reductase (NADP+); 5-ketofructose reductase (NADP); ATP:N-acetyl-D-glucosamine 6-phosphotransferase; D-(-)fructose:(NADP+) 5-oxidoreductase
rxn15775 | D-fructose:NADP+ 5-oxidoreductase | NADP + D-Fructose <=> NADPH + H+ + 5-Dehydro-D-fructose | EC 1.1.1.124, 1.14.13.50, 2.5.1.18, 2.7.1.59, 3.2.1.14, 3.2.1.165, 4.1.3.3, 4.2.1.66, 5.1.3.8; dG'0 5.0 +/- 0.5 kcal/mol (openTECR); KEGG R00871, R01201, R01206, R01207, R01408, R01410; MetaCyc 3.2.1.165-RXN, ACNEULY-RXN, CYANIDE-HYDRATASE-RXN, FRUCTOSE-5-DEHYDROGENASE-NADP+-RXN, N-ACETYLGLUCOSAMINE-KINASE-RXN, RXN-16006; BiGG ACGAMK, ACNML; Rhea 14069, 14070, 14071, 14072; also called 5-keto-D-fructose reductase (NADP+); 5-ketofructose reductase (NADP); ATP:N-acetyl-D-glucosamine 6-phosphotransferase; D-(-)fructose:(NADP+) 5-oxidoreductase; obsolete duplicate of rxn00631, rxn19732
rxn19732 | 5-keto-D-fructose reductase (NADP+) | NADP + D-Fructose <=> NADPH + H+ + 5-Dehydro-D-fructose | EC 1.1.1.124, 1.14.13.50, 2.5.1.18, 2.7.1.59, 3.2.1.14, 3.2.1.165, 4.1.3.3, 4.2.1.66, 5.1.3.8; dG'0 5.0 +/- 0.5 kcal/mol (openTECR); KEGG R00871, R01201, R01206, R01207, R01408, R01410; MetaCyc 3.2.1.165-RXN, ACNEULY-RXN, CYANIDE-HYDRATASE-RXN, FRUCTOSE-5-DEHYDROGENASE-NADP+-RXN, N-ACETYLGLUCOSAMINE-KINASE-RXN, RXN-16006; BiGG ACGAMK, ACNML; Rhea 14069, 14070, 14071, 14072; also called 5-ketofructose reductase (NADP); ATP:N-acetyl-D-glucosamine 6-phosphotransferase; D-(-)fructose:(NADP+) 5-oxidoreductase; D-Fructose:NADP+ 5-oxidoreductase; obsolete duplicate of rxn00631, rxn15775
rxn19733 | fructose 5-dehydrogenase (acceptor) | D-Fructose + Acceptor <=> 5-Dehydro-D-fructose + Donor-H2 | EC 1.1.1.124, 1.1.99.11, 1.14.13.50, 2.5.1.18, 2.7.1.59, 3.2.1.14, 3.2.1.165, 4.1.3.3, 4.2.1.66, 5.1.3.8; KEGG R00871, R01201, R01206, R01207, R01408, R01410; MetaCyc 3.2.1.165-RXN, ACNEULY-RXN, CYANIDE-HYDRATASE-RXN, FRUCTOSE-5-DEHYDROGENASE-NADP+-RXN, FRUCTOSE-5-DEHYDROGENASE-RXN, N-ACETYLGLUCOSAMINE-KINASE-RXN; BiGG ACGAMK, ACNML; also called 5-keto-D-fructose reductase (NADP+); 5-ketofructose reductase (NADP); ATP:N-acetyl-D-glucosamine 6-phosphotransferase; D-(-)fructose:(NADP+) 5-oxidoreductase; not balanced as written (CPDFORMERROR)
rxn20173 | D-mannitol:NADP+ 2-oxidoreductase | NADP + D-Mannitol <=> NADPH + H+ + D-Fructose | EC 1.1.1.124, 1.1.1.138, 1.1.99.11, 1.14.13.50, 2.5.1.18, 2.7.1.59, 3.2.1.14, 3.2.1.165, 4.1.3.3, 4.2.1.66, 5.1.3.8; dG'0 1.5 +/- 0.0 kcal/mol (openTECR); KEGG R00870, R00871, R01201, R01206, R01207, R01408; MetaCyc 3.2.1.165-RXN, ACNEULY-RXN, CYANIDE-HYDRATASE-RXN, FRUCTOSE-5-DEHYDROGENASE-NADP+-RXN, FRUCTOSE-5-DEHYDROGENASE-RXN, MANNITOL-2-DEHYDROGENASE-NADP+-RXN; BiGG ACGAMK, ACNML; Rhea 16765, 16766, 16767, 16768; also called 5-keto-D-fructose reductase (NADP+); 5-ketofructose reductase (NADP); ATP:N-acetyl-D-glucosamine 6-phosphotransferase; D-(-)fructose:(NADP+) 5-oxidoreductase; obsolete duplicate of rxn00630
rxn24346 | D-sorbitol 2-dehydrogenase | NAD + Sorbitol <=> NADH + H+ + D-Fructose | EC 1.1.1.124, 1.1.1.138, 1.1.1.14, 1.1.1.15, 1.1.1.67, 1.1.99.11, 1.14.13.50, 2.5.1.18, 2.7.1.59, 3.2.1.14, 3.2.1.165, 4.1.3.3, 4.2.1.66, 5.1.3.8; dG'0 2.0 +/- 1.0 kcal/mol (openTECR); KEGG R00871, R00875, R01201, R01206, R01207, R01408; MetaCyc 3.2.1.165-RXN, ACNEULY-RXN, CYANIDE-HYDRATASE-RXN, FRUCTOSE-5-DEHYDROGENASE-NADP+-RXN, FRUCTOSE-5-DEHYDROGENASE-RXN, MANNITOL-2-DEHYDROGENASE-NADP+-RXN; BiGG ACGAMK, ACNML, SBTD_D, SBTD_D2, SBTD_Dr, SOR1; Rhea 33031, 33032, 33033, 33034; also called 5-keto-D-fructose reductase (NADP+); 5-ketofructose reductase (NADP); ATP:N-acetyl-D-glucosamine 6-phosphotransferase; D-(-)fructose:(NADP+) 5-oxidoreductase; obsolete duplicate of rxn00634
rxn31265 | cystathionine gamma-synthase, chloroplast / O-succinylhomoserine (Thiol)-lyase (CGS) | O-Acetyl-L-homoserine + Selenocysteine => Acetate + H+ + Selenocystathionine | EC 1.1.1.124, 1.1.1.138, 1.1.1.14, 1.1.1.67, 1.1.99.11, 1.14.13.50, 2.5.1.18, 2.5.1.48, 2.7.1.59, 3.2.1.14, 3.2.1.165, 4.1.3.3, 4.2.1.66, 5.1.3.8; KEGG R00871, R01201, R01206, R01207, R01408, R01410; MetaCyc 3.2.1.165-RXN, ACNEULY-RXN, CYANIDE-HYDRATASE-RXN, FRUCTOSE-5-DEHYDROGENASE-NADP+-RXN, FRUCTOSE-5-DEHYDROGENASE-RXN, MANNITOL-2-DEHYDROGENASE-NADP+-RXN; BiGG ACGAMK, ACNML; also called 5-keto-D-fructose reductase (NADP+); 5-ketofructose reductase (NADP); ATP:N-acetyl-D-glucosamine 6-phosphotransferase; D-(-)fructose:(NADP+) 5-oxidoreductase
rxn31266 | cystathionine gamma-synthase, chloroplast / O-succinylhomoserine (Thiol)-lyase (CGS) | O-Succinyl-L-homoserine + Selenocysteine => Succinate + H+ + Selenocystathionine | EC 1.1.1.124, 1.1.1.138, 1.1.1.14, 1.1.1.67, 1.1.99.11, 1.14.13.50, 2.5.1.18, 2.5.1.48, 2.7.1.59, 3.2.1.14, 3.2.1.165, 4.1.3.3, 4.2.1.66, 5.1.3.8; KEGG R00871, R01201, R01206, R01207, R01408, R01410; MetaCyc 3.2.1.165-RXN, ACNEULY-RXN, CYANIDE-HYDRATASE-RXN, FRUCTOSE-5-DEHYDROGENASE-NADP+-RXN, FRUCTOSE-5-DEHYDROGENASE-RXN, MANNITOL-2-DEHYDROGENASE-NADP+-RXN; BiGG ACGAMK, ACNML; also called 5-keto-D-fructose reductase (NADP+); 5-ketofructose reductase (NADP); ATP:N-acetyl-D-glucosamine 6-phosphotransferase; D-(-)fructose:(NADP+) 5-oxidoreductase
rxn36725 | 5-keto-D-fructose reductase (NADP+) | NADP + beta-D-Fructose <=> NADPH + H+ + 5-Dehydro-D-fructose | EC 1.1.1.124; dG'0 5.0 +/- 0.5 kcal/mol (openTECR); MetaCyc FRUCTOSE-5-DEHYDROGENASE-NADP+-RXN; also called 5-ketofructose reductase (NADP); D-(-)fructose:(NADP+) 5-oxidoreductase; D-fructose:NADP+ 5-oxidoreductase; fructose 5-(nicotinamide adenine dinucleotide phosphate) dehydrogenase
rxn39926 | ATP:N-acetyl-D-glucosamine 1-phosphotransferase | ATP + N-Acetyl-D-glucosamine <=> ADP + H+ + N-Acetyl-alpha-D-glucosamine 1-phosphate | EC 1.1.1.124, 1.1.1.138, 1.1.1.14, 1.1.1.67, 1.1.99.11, 1.14.13.50, 2.5.1.18, 2.5.1.48, 2.7.1.59, 3.2.1.14, 3.2.1.165, 4.1.3.3, 4.2.1.66, 5.1.3.8; dG'0 -0.5 +/- 0.5 kcal/mol (eQuilibrator); KEGG R00871, R01201, R01206, R01207, R01408, R01410; MetaCyc 3.2.1.165-RXN, ACNEULY-RXN, CYANIDE-HYDRATASE-RXN, FRUCTOSE-5-DEHYDROGENASE-NADP+-RXN, FRUCTOSE-5-DEHYDROGENASE-RXN, MANNITOL-2-DEHYDROGENASE-NADP+-RXN; BiGG ACGAMK, ACNML; Rhea 53724, 53725, 53726, 53727; also called 5-keto-D-fructose reductase (NADP+); 5-ketofructose reductase (NADP); ATP:N-acetyl-D-glucosamine 6-phosphotransferase; D-(-)fructose:(NADP+) 5-oxidoreductase
rxn40228 | S-methyl-L-methionine:L-selenocysteine Se-methyltransferase | S-Methyl-L-methionine + Selenocysteine <=> L-Methionine + H+ + Se-Methylselenocysteine | EC 1.1.1.124, 1.1.1.138, 1.1.1.14, 1.1.1.67, 1.1.99.11, 1.14.13.50, 2.1.1.280, 2.5.1.18, 2.5.1.48, 2.7.1.59, 3.2.1.14, 3.2.1.165, 4.1.3.3, 4.2.1.66, 5.1.3.8; KEGG R00871, R01201, R01206, R01207, R01408, R01410; MetaCyc 3.2.1.165-RXN, ACNEULY-RXN, CYANIDE-HYDRATASE-RXN, FRUCTOSE-5-DEHYDROGENASE-NADP+-RXN, FRUCTOSE-5-DEHYDROGENASE-RXN, MANNITOL-2-DEHYDROGENASE-NADP+-RXN; BiGG ACGAMK, ACNML; Rhea 26341, 26342, 26343, 26344; also called 5-keto-D-fructose reductase (NADP+); 5-ketofructose reductase (NADP); ATP:N-acetyl-D-glucosamine 6-phosphotransferase; D-(-)fructose:(NADP+) 5-oxidoreductase
rxn01124 | 2-Dehydro-3-deoxy-D-gluconate:NAD+ 5-oxidoreductase | NAD + 2-keto-3-deoxygluconate <=> NADH + H+ + 2,5-Diketo-3-deoxy-D-gluconate | EC 1.1.1.125, 1.1.1.127; KEGG R01542; MetaCyc 1.1.1.127-RXN; BiGG DGLCND, DKII; Rhea 24232, 24233, 24234, 24235; also called 2-dehydro-3-deoxy-D-gluconate 5-dehydrogenase; 2-deoxy-D-gluconate 3-dehydrogenase; 2-keto-3-deoxy-D-gluconate (3-deoxy-D-glycero-2,5-hexodiulosonic acid) dehydrogenase; 2-keto-3-deoxy-D-gluconate dehydrogenase
rxn02842 | R04049 | NAD + 2-Deoxy-D-gluconate <=> NADH + H+ + 3-Dehydro-2-deoxy-D-gluconate | EC 1.1.1.125; dG'0 3.5 +/- 0.0 kcal/mol (openTECR); KEGG R04049; MetaCyc KDUD-RXN; BiGG 2DGLCNDH, DGC3D; Rhea 12160, 12161, 12162, 12163; also called 2-deoxy-D-gluconate 3-dehydrogenase; 2-deoxy-D-gluconate:NAD+ 3-oxidoreductase; 2-deoxygluconate dehydrogenase
rxn01125 | 2-Dehydro-3-deoxy-D-gluconate:NADP+ 6-oxidoreductase | NADP + 2-keto-3-deoxygluconate <=> NADPH + H+ + (4S,5S)-4,5-Dihydroxy-2,6-dioxohexanoate | EC 1.1.1.126; KEGG R01543; MetaCyc 1.1.1.126-RXN, RXN-13040; Rhea 15109, 15110, 15111, 15112; also called 2-dehydro-3-deoxy-D-gluconate 6-dehydrogenase; 2-keto-3-deoxy-D-gluconate dehydrogenase; 2-keto-3-deoxygluconate dehydrogenase
rxn03954 | L-idonate:NADP oxidoreductase | NADP + L-Idonate <=> NADPH + H+ + 5-Dehydrogluconate | EC 1.1.1.128, 1.1.1.264; dG'0 6.4 +/- 0.3 kcal/mol (eQuilibrator); KEGG R05684; MetaCyc 1.1.1.264-RXN, L-IDONATE-2-DEHYDROGENASE-RXN; BiGG IDOND2; Rhea 21176, 21177, 21178, 21179; also called 5-keto-D-gluconate 2-reductase; 5-ketogluconate 2-reductase; 5-ketoglucono-idono-reductase; 5KGR
rxn02651 | L-Threonate:NAD+ 3-oxidoreductase | NAD + Threonate <=> NADH + H+ + 3-Dehydro-L-threonate | EC 1.1.1.129; dG'0 4.0 +/- 0.8 kcal/mol (openTECR); KEGG R03733; Rhea 23376, 23377, 23378, 23379
rxn20017 | threonate dehydrogenase | NAD + Threonate <=> NADH + H+ + 3-dehydro-L-threonate | EC 1.1.1.129; dG'0 4.0 +/- 0.8 kcal/mol (openTECR); MetaCyc L-THREONATE-3-DEHYDROGENASE-RXN; also called L-threonate 3-dehydrogenase; L-threonate:NAD+ 3-oxidoreductase; L-threonic acid dehydrogenase
rxn01911 | 3-Dehydro-L-gulonate:NAD+ 2-oxidoreductase | NAD + 3-Dehydro-L-gulonate <=> NADH + H+ + 2,3-Dioxo-L-gulonate | EC 1.1.1.130; dG'0 6.4 +/- 0.3 kcal/mol (eQuilibrator); KEGG R02637; MetaCyc 3-DEHYDRO-L-GULONATE-2-DEHYDROGENASE-RXN, RXN0-703; BiGG DOGULNR; Rhea 21924, 21925, 21926, 21927; also called 2,3 dioxo-L-gulonate reductase
rxn01912 | 3-Dehydro-L-gulonate:NADP+ 2-oxidoreductase | NADP + 3-Dehydro-L-gulonate <=> NADPH + H+ + 2,3-Dioxo-L-gulonate | EC 1.1.1.130; dG'0 6.4 +/- 0.3 kcal/mol (eQuilibrator); KEGG R02639; MetaCyc 3-DEHYDRO-L-GULONATE-2-DEHYDROGENASE-RXN; Rhea 21928, 21929, 21930, 21931; also called 3-dehydro-L-gulonate 2-dehydrogenase; 3-dehydro-L-gulonate:NAD(P)+ 2-oxidoreductase; 3-keto-L-gulonate dehydrogenase; 3-ketogulonate dehydrogenase
rxn17750 | 3-dehydro-L-gulonate 2-dehydrogenase | 3-Dehydro-L-gulonate + NAD-P-OR-NOP <=> H+ + 2,3-Dioxo-L-gulonate + NADH-P-OR-NOP | EC 1.1.1.130; MetaCyc 3-DEHYDRO-L-GULONATE-2-DEHYDROGENASE-RXN; also called 3-dehydro-L-gulonate:NAD(P)+ 2-oxidoreductase; 3-keto-L-gulonate dehydrogenase; 3-ketogulonate dehydrogenase
rxn01776 | D-Mannonate:NAD+ 6-oxidoreductase | NAD + D-Mannonate <=> NADH + H+ + D-Mannuronate | EC 1.1.1.131; dG'0 4.9 +/- 0.3 kcal/mol (eQuilibrator); KEGG R02455; MetaCyc MANNURONATE-REDUCTASE-RXN; also called D-mannonate:NAD(P)+ 6-oxidoreductase; D-mannonate:nicotinamide adenine dinucleotide (phosphate oxidoreductase (D-mannuronate-forming)); mannonate (nicotinamide adenine dinucleotide (phosphate))dehydrogenase; mannonate dehydrogenase
rxn01777 | D-Mannonate:NADP+ 6-oxidoreductase | NADP + D-Mannonate <=> NADPH + H+ + D-Mannuronate | EC 1.1.1.131; dG'0 4.8 +/- 0.4 kcal/mol (eQuilibrator); KEGG R02456; MetaCyc MANNURONATE-REDUCTASE-RXN; also called D-mannonate:NAD(P)+ 6-oxidoreductase; D-mannonate:nicotinamide adenine dinucleotide (phosphate oxidoreductase (D-mannuronate-forming)); mannonate (nicotinamide adenine dinucleotide (phosphate))dehydrogenase; mannonate dehydrogenase
rxn20182 | mannonate dehydrogenase (NAD(P)+) | D-Mannonate + NAD-P-OR-NOP <=> H+ + D-Mannuronate + NADH-P-OR-NOP | EC 1.1.1.131; MetaCyc MANNURONATE-REDUCTASE-RXN; also called D-mannonate:NAD(P)+ 6-oxidoreductase; D-mannonate:nicotinamide adenine dinucleotide (phosphate oxidoreductase (D-mannuronate-forming)); mannonate (nicotinamide adenine dinucleotide (phosphate))dehydrogenase; mannonate dehydrogenase
rxn41540 | unnamed reaction | D-Mannonate + NAD-P-OR-NOP <=> H+ + NADH-P-OR-NOP + D-mannuronates | EC 1.1.1.131; MetaCyc MANNURONATE-REDUCTASE-RXN
rxn00638 | GDP-D-mannose:NAD+ 6-oxidoreductase | H2O + 2 NAD + GDP-mannose <=> 2 NADH + 3 H+ + GDP-D-mannuronate | EC 1.1.1.132; KEGG R00880; MetaCyc GDP-MANNOSE-6-DEHYDROGENASE-RXN; BiGG ALGD; Rhea 21728, 21729, 21730, 21731; also called GDP-mannose 6-dehydrogenase; GDP-mannose dehydrogenase; gdp-mannose 6-dehydrogenase; guanosine diphospho-D-mannose dehydrogenase
rxn02003 | dTDP-6-deoxy-L-mannose:NADP+ 4-oxidoreductase | NADP + dTDP-rhamnose <=> NADPH + H+ + dTDP-4-oxo-L-rhamnose | EC 1.1.1.133; dG'0 2.2 +/- 0.4 kcal/mol (eQuilibrator); KEGG R02777; MetaCyc DTDPDEHYRHAMREDUCT-RXN; BiGG TDPDRR; Rhea 21796, 21797, 21798, 21799; also called TDP-4-keto-rhamnose reductase; dTDP-4-dehydrorhamnose reductase; dTDP-4-keto-L-rhamnose reductase; dTDP-4-ketorhamnose reductase
rxn03269 | dTDP-6-deoxy-L-mannose:NADP+ 4-oxidoreductase | NADP + GDP-L-rhamnose <=> NADPH + H+ + GDP-4-oxo-L-rhamnose | EC 1.1.1.133
rxn19642 | dTDP-4-keto-L-rhamnose reductase | NADP + dTDP-rhamnose <=> NADPH + H+ + dTDP-4-oxo-L-rhamnose | EC 1.1.1.133; dG'0 2.2 +/- 0.4 kcal/mol (eQuilibrator); KEGG R02777; MetaCyc DTDPDEHYRHAMREDUCT-RXN; BiGG TDPDRR; Rhea 21796, 21797, 21798, 21799; also called TDP-4-keto-rhamnose reductase; dTDP-4-dehydrorhamnose reductase; dTDP-4-ketorhamnose reductase; dTDP-6-deoxy-L-mannose:NADP+ 4-oxidoreductase; obsolete duplicate of rxn02003, rxn32259, rxn38091, rxn38092